SynGO synapse annotation of Amot
GO-CAM causal activity model. Organism: Rattus norvegicus.
Rationale: AMOT-130 stabilizes the actin cytoskeleton in dendritic spines as shown by FRAP assay (Fig. 4). Mutations in AMOT (e.g. AMOT lacking the C-terminus) do not stabilize. Knock-down of AMOT with two different siRNAs destabilize PSD scaffolds and triggers spine elongation (Fig. 3). RNAi-resistent AMOT rescues. The process is regulated by phosphorylation of AMOT at S175 by Lats1 kinase, which removes AMOT from the synapse or prevents its entry.. Experimental description: "Dissociated cultures of primary hippocampal neurons were prepared from E18 Sprague-Dawley rat embryos..." (p. 726) A commercial antibody (C-18) was tested for its specificity to detect AMOT, but not the related gene products AMOT-L1 or AMOT-L2 in transfected HEK293T cells (Fig. 1 A,B). Another antibody (#2095) generated against the N-Terminus recognizes specifically AMOT-130 and not the AMOT-80 splice isoform. Reviewed UniProt-Accs are only available for Human (Q4VCS5) and Mouse (Q8VHG2).

Annotated activities:
1. activity of Amot [PMID 29317530]
   part of: regulation of modification of postsynaptic actin cytoskeleton (occurs in glutamatergic synapse (part of hippocampal formation)) [PMID 29317530]

Gene products: Amot